Candidate Homo sapiens genes, from OCR of the figure and alias matching: APOA1, PLTP, ME1, FABP1, FABP3, LPL, UCP1, UBC, CYP8B1

Paper: PMC6662509
Pathway figure: PPAR signaling pathway and DEGs.Abbreviation: DEGs, differentially expressed genes
